BioModels MODEL2021747594: Ma2007_HumanMetabol_wEnergy (part 12 of 13)

Publication: PMID 17882155

2175. R04903: 5-Hydroxyindoleacetaldehyde + NAD+ + H2O <=> 5-Hydroxyindoleacetate + H+ + NADH
2176. R04904: 5-Hydroxyindoleacetaldehyde + Oxygen + H2O => 5-Hydroxyindoleacetate + Oxygen
2177. R04905: S-Adenosyl-L-methionine + 5-Hydroxyindoleacetate => S-Adenosyl-L-homocysteine + 5-Methoxyindoleacetate
2178. R04907: 3-Hydroxykynurenamine + Oxygen => 4,8-Dihydroxyquinoline + NH3 + H2O2
2179. R04908: 5-Hydroxykynurenamine + H2O + Oxygen => 4,6-Dihydroxyquinoline + NH3 + H2O2 + H2O
2180. R04909: 5-Hydroxykynurenamine + CO2 => 5-Hydroxykynurenine
2181. RE2440: H2O2 + H+ + Formyl-N-acetyl-5-methoxykynurenamine <=> Formate + H2O + N-acetyl-5-methoxykynuramine
2182. RE2425: 6-Hydroxymelatonin <=> H+ + 6-hydroxymelatonin sulfate
2183. R04911: 5-Hydroxy-N-formylkynurenine + H2O => 5-Hydroxykynurenine + Formate
2184. R00988: Formylanthranilate + H2O => Formate + Anthranilate
2185. RE1711: NADP+ + 5-hydroxytryptophol <=> NADPH + H+ + 5-Hydroxyindoleacetaldehyde
2186. RE2562: S-Adenosyl-L-methionine + 5-hydroxytryptophol => S-Adenosyl-L-homocysteine + H+ + 5-methoxytryptophol
2187. RE2596: 2-Oxoglutarate + 3-hydroxykynurenine-O-beta-D-glucoside <=> L-Glutamate + H2O + H+ + xanthurenate-8-O-beta-D-glucoside
2188. RE2442: NADH + H+ + 3-hydroxykynurenine-O-beta-D-glucoside <=> NAD+ + NH4+ + 4-(2-amino-3-hydroxyphenyl)-4-oxobutanoic acid O-glucoside
2189. RE2443: Glutathione + 3-hydroxykynurenine-O-beta-D-glucoside <=> H2O + glutathionyl-3-hydroxykynurenine glucoside
2190. RE2595: Acceptor + oxoxanthurenate <=> Reduced acceptor + di-oxoxanthurenate
2191. RE2477: S-Adenosyl-L-methionine + beta-carboline => S-Adenosyl-L-homocysteine + H+ + Harman
2192. RE2746: hydroxyl radical + melatonin radical <=> H2O + cyclic 3-hydroxymelatonin
2193. RE2540: 3'-Phosphoadenylyl sulfate + 4-(2-Aminoethyl)-1,2-benzenediol => Adenosine 3',5'-bisphosphate + H+ + Dopamine 3-O-sulfate
2194. RE1465: Oxygen + L-Phenylalanine + Tetrahydrobiopterin => H2O + L-Tyrosine + Dihydrobiopterin
2195. R03660: ATP + L-Phenylalanine + tRNA(Phe) => AMP + Pyrophosphate + L-Phenylalanyl-tRNA(Phe)
2196. R01795: Tetrahydrobiopterin + L-Phenylalanine + Oxygen => Dihydrobiopterin + L-Tyrosine + H2O
2197. R00689: L-Phenylalanine + H2O + Oxygen => Phenylpyruvate + NH3 + H2O2
2198. R00692: L-Phenylalanine + Pyruvate <=> Phenylpyruvate + L-Alanine
2199. R00694: L-Phenylalanine + 2-Oxoglutarate <=> Phenylpyruvate + L-Glutamate
2200. R00698: L-Phenylalanine <=> 2-Phenylacetamide
2201. R00699: L-Phenylalanine => Phenethylamine + CO2
2202. RE3062: Oxygen + L-Tyrosine + Tetrahydrobiopterin => H2O + 3,4-Dihydroxy-L-phenylalanine + Dihydrobiopterin
2203. RE0026: Oxygen + L-Tyrosine + 3,4-Dihydroxy-L-phenylalanine => H2O + 3,4-Dihydroxy-L-phenylalanine + Dopaquinone
2204. RE0941: H2O2 + H+ + L-Tyrosine + Iodide <=> H2O + 3-Iodo-L-tyrosine
2205. R02918: ATP + L-Tyrosine + tRNA(Tyr) <=> AMP + Pyrophosphate + L-Tyrosyl-tRNA(Tyr)
2206. R00731: L-Tyrosine + Oxygen => 3,4-Dihydroxy-L-phenylalanine + H2O
2207. R01815: Tetrahydrobiopterin + L-Tyrosine + Oxygen => 3,4-Dihydroxy-L-phenylalanine + Dihydrobiopterin + H2O
2208. R00736: L-Tyrosine => Tyramine + CO2
2209. R00729: L-Tyrosine + H2O + Oxygen => 3-(4-Hydroxyphenyl)pyruvate + NH3 + H2O2
2210. R00734: L-Tyrosine + 2-Oxoglutarate <=> 3-(4-Hydroxyphenyl)pyruvate + L-Glutamate
2211. RE1918: Acetaldehyde + 4-(2-Aminoethyl)-1,2-benzenediol <=> H2O + H+ + (-)-Salsolinol
2212. RE1925: Acetaldehyde + Epinine <=> H2O + N-methylsalsolinol
2213. RE1915: L-Cysteine + Dopaquinone <=> 5-S-cysteinyldopa
2214. R01364: Acetoacetate + Fumarate => 4-Fumarylacetoacetate + H2O
2215. R01378: Phenylpyruvate <=> enol-Phenylpyruvate
2216. R01372: Phenylpyruvate + Oxygen => 2-Hydroxyphenylacetate + CO2
2217. R02078: 3,4-Dihydroxy-L-phenylalanine + L-Tyrosine + Oxygen => Dopaquinone + 3,4-Dihydroxy-L-phenylalanine + H2O
2218. R02080: 3,4-Dihydroxy-L-phenylalanine => 4-(2-Aminoethyl)-1,2-benzenediol + CO2
2219. RE2122: S-Adenosyl-L-methionine + 3,4-Dihydroxy-L-phenylalanine => S-Adenosyl-L-homocysteine + H+ + 3-O-methyldopa
2220. RE3061: 3,4-Dihydroxy-L-phenylalanine <=> H+ + L-dopa 3-O-sulfate
2221. RE2124: S-Adenosyl-L-methionine + Tyramine => S-Adenosyl-L-homocysteine + H+ + N-Methyltyramine
2222. R02383: Tyramine + Oxygen + NADH + H+ => 4-(2-Aminoethyl)-1,2-benzenediol + NAD+ + H2O
2223. RE2781: Oxygen + Tyramine + Reduced flavoprotein => 4-(2-Aminoethyl)-1,2-benzenediol + H2O + Oxidized flavoprotein
2224. R02382: Tyramine + H2O + Oxygen => 4-Hydroxyphenylacetaldehyde + NH3 + H2O2
2225. R02519: Homogentisate + Oxygen => 4-Maleylacetoacetate
2226. RE2132: L-Noradrenaline + Formaldehyde <=> H2O + 4,6,7-trihydroxy-1,2,3,4-tetrahydroisoquinoline
2227. R02533: S-Adenosyl-L-methionine + L-Noradrenaline => S-Adenosyl-L-homocysteine + L-Adrenaline
2228. R02532: L-Noradrenaline + H2O + Oxygen => 3,4-Dihydroxymandelaldehyde + NH3 + H2O2
2229. R02534: S-Adenosyl-L-methionine + L-Noradrenaline => S-Adenosyl-L-homocysteine + L-Normetanephrine
2230. RN0014: L-Noradrenaline => noradrenochrome
2231. RE2778: L-Noradrenaline <=> H+ + norepinephrine sulfate
2232. R02536: Phenylacetaldehyde + NAD+ + H2O <=> Phenylacetic acid + NADH + H+
2233. R02537: Phenylacetaldehyde + NADP+ + H2O <=> Phenylacetic acid + NADPH
2234. RE2049: NO2- + 4-Hydroxyphenylacetate <=> H+ + 4-hydroxy-3-nitrophenylacetate
2235. RE0942: H2O2 + H+ + Iodide + 3-Iodo-L-tyrosine <=> H2O + 3,5-Diiodo-L-tyrosine
2236. RE2131: L-Adrenaline + Formaldehyde <=> H2O + N-methyl-4,6,7-trihydroxy-1,2,3,4-tetrahydroisoquinoline
2237. R02919: L-Adrenaline + H2O + Oxygen => 3,4-Dihydroxymandelaldehyde + Methylamine + H2O2
2238. R02920: S-Adenosyl-L-methionine + L-Adrenaline => S-Adenosyl-L-homocysteine + L-Metanephrine
2239. RN0013: L-Adrenaline => adrenochrome
2240. RE2779: L-Adrenaline <=> H+ + epinephrine sulfate
2241. RE1917: Dopaquinone + 5-S-cysteinyldopa <=> 3,4-Dihydroxy-L-phenylalanine + 5-(S-L-cysteinyl)-dopaquinone
2242. RE1916: Glutathione + Dopaquinone <=> 5-S-glutathionyl-L-DOPA
2243. R03181: 4-Maleylacetoacetate <=> 4-Fumarylacetoacetate
2244. R03208: 3,5-Diiodo-L-tyrosine + H2O2 => O-(4-Hydroxy-3,5-diidophenyl)-3,5-diiodo-L-tyrosine + 2-Aminoacrylate + H2O
2245. R03953: 3-Iodo-L-tyrosine + 3,5-Diiodo-L-tyrosine + H2O2 => Triiodothyronine + 2-Aminoacrylate + H2O
2246. R03973: HI + 3,5-Diiodo-L-tyrosine => 3-Iodo-L-tyrosine + Iodine
2247. R03304: S-Adenosyl-L-methionine + 3,4-Dihydroxyphenylacetate => S-Adenosyl-L-homocysteine + Homovanillate
2248. R02521: 3-(4-Hydroxyphenyl)pyruvate + Oxygen => Homogentisate + CO2
2249. RE0437: Oxygen + 3-(4-Hydroxyphenyl)pyruvate => CO2 + 4-Hydroxyphenylacetate
2250. R03342: 3-(4-Hydroxyphenyl)pyruvate <=> 2-Hydroxy-3-(4-hydroxyphenyl)propenoate
2251. R03673: L-Dopachrome <=> 5,6-Dihydroxyindole-2-carboxylate
2252. R03674: L-Dopachrome => 5,6-Dihydroxyindole + CO2
2253. RE3198: NADH + H+ + L-Dopachrome <=> NAD+ + 2-Carboxy-2,3-dihydro-5,6-dihydroxyindole
2254. RE1653: NADPH + L-Dopachrome <=> NADP+ + dopachrome o-semiquinone
2255. RE2524: Glutathione + L-Dopachrome <=> 5-S-glutathionyl-dopachrome hydroquinone
2256. RE0909: Glutathione + O-(4-Hydroxy-3,5-diidophenyl)-3,5-diiodo-L-tyrosine <=> H+ + Iodide + Oxidized glutathione + Triiodothyronine
2257. R03734: O-(4-Hydroxy-3,5-diidophenyl)-3,5-diiodo-L-tyrosine + Reduced acceptor <=> 3,3',5' - triiodothyronine + Iodide + Acceptor + H+
2258. RE0913: 3'-Phosphoadenylyl sulfate + O-(4-Hydroxy-3,5-diidophenyl)-3,5-diiodo-L-tyrosine => Adenosine 3',5'-bisphosphate + H+ + L-Thyroxine sulfate
2259. RE0920: UDPglucuronate + O-(4-Hydroxy-3,5-diidophenyl)-3,5-diiodo-L-tyrosine => H+ + UDP + 3,5,3',5'-tetraiodo-L-thyronine-beta-D-glucuronoside
2260. RN0012: O-(4-Hydroxy-3,5-diidophenyl)-3,5-diiodo-L-tyrosine => 3,5,3',5'-tetraiodothyroacetate
2261. RN0016: N-Methyltyramine => Hordenine
2262. RE0907: Glutathione + Triiodothyronine <=> H+ + Iodide + Oxidized glutathione + 3,3'-diiodo-L-thyronine
2263. RE2621: Glutathione + Triiodothyronine <=> H+ + Iodide + Oxidized glutathione + 3,5-diiodo-L-thyronine
2264. RE0911: 3'-Phosphoadenylyl sulfate + Triiodothyronine => Adenosine 3',5'-bisphosphate + H+ + 3,5,3'-triiodo-L-thyronine 4'-O-sulfate
2265. RE0922: UDPglucuronate + Triiodothyronine => H+ + UDP + 3,5,3'-triiodo-L-thyronine-beta-D-glucuronoside
2266. RN0019: Triiodothyronine => 3,5,3'-triiodothyroacetate
2267. R02540: 2-Phenylacetamide + H2O => Phenylacetic acid + NH3
2268. R03539: HI + 3-Iodo-L-tyrosine <=> Iodine + L-Tyrosine
2269. RE1919: 4-(2-Aminoethyl)-1,2-benzenediol + Pyruvate <=> H2O + H+ + salsolinol 1-carboxylate
2270. RE2130: 4-(2-Aminoethyl)-1,2-benzenediol + Formaldehyde <=> H2O + H+ + 6,7-dihydroxy-1,2,3,4-tetrahydroisoquinoline
2271. RE1927: 4-(2-Aminoethyl)-1,2-benzenediol + 3,4-Dihydroxyphenylacetaldehyde <=> H2O + (R,S)-Norlaudanosoline
2272. R02535: 4-(2-Aminoethyl)-1,2-benzenediol + Ascorbate + Oxygen => L-Noradrenaline + Dehydroascorbate + H2O
2273. R04300: 4-(2-Aminoethyl)-1,2-benzenediol + H2O + Oxygen => 3,4-Dihydroxyphenylacetaldehyde + NH3 + H2O2
2274. R04301: S-Adenosyl-L-methionine + 4-(2-Aminoethyl)-1,2-benzenediol => S-Adenosyl-L-homocysteine + 3-Methoxytyramine
2275. RE1924: 4-(2-Aminoethyl)-1,2-benzenediol + S-Adenosyl-L-methionine => S-Adenosyl-L-homocysteine + H+ + Epinine
2276. RE3095: 4-(2-Aminoethyl)-1,2-benzenediol + H2O2 <=> H2O + dopamine o-quinone
2277. R02695: 4-Hydroxyphenylacetaldehyde + NAD+ + H2O <=> 4-Hydroxyphenylacetate + NADH + H+
2278. R02697: 4-Hydroxyphenylacetaldehyde + NADP+ + H2O <=> 4-Hydroxyphenylacetate + NADPH + H+
2279. R03300: 3,4-Dihydroxyphenylacetaldehyde + NAD+ + H2O <=> 3,4-Dihydroxyphenylacetate + NADH + H+
2280. R03302: 3,4-Dihydroxyphenylacetaldehyde + NADP+ + H2O <=> 3,4-Dihydroxyphenylacetate + NADPH + H+
2281. RE3201: Oxygen + 5,6-Dihydroxyindole-2-carboxylate => H2O2 + 5,6-indolequinone-2-carboxylate
2282. R02613: Phenethylamine + Oxygen + H2O => Phenylacetaldehyde + NH3 + H2O2
2283. R04880: 3,4-Dihydroxyphenylethyleneglycol + NAD+ <=> 3,4-Dihydroxymandelaldehyde + NADH
2284. R04881: S-Adenosyl-L-methionine + 3,4-Dihydroxyphenylethyleneglycol => S-Adenosyl-L-homocysteine + 3-Methoxy-4-hydroxyphenylethyleneglycol
2285. R04882: 3,4-Dihydroxymandelaldehyde + NAD+ + H2O <=> 3,4-Dihydroxymandelate + NADH + H+
2286. R04883: 3,4-Dihydroxymandelaldehyde + NADP+ + H2O <=> 3,4-Dihydroxymandelate + NADPH + H+
2287. R04884: 5,6-Dihydroxyindole + Oxygen => Indole-5,6-quinone + H2O
2288. RE0522: Oxygen + Indole-5,6-quinone => H2O + Melanin
2289. R04887: S-Adenosyl-L-methionine + 3,4-Dihydroxymandelate => S-Adenosyl-L-homocysteine + 3-Methoxy-4-hydroxymandelate
2290. R04888: 3-Methoxy-4-hydroxyphenylacetaldehyde + NAD+ + H2O <=> Homovanillate + NADH + H+
2291. R04889: 3-Methoxy-4-hydroxyphenylacetaldehyde + NADP+ + H2O <=> Homovanillate + NADPH + H+
2292. R04891: 3-Methoxy-4-hydroxyphenylglycolaldehyde + NAD+ + H2O <=> 3-Methoxy-4-hydroxymandelate + NADH + H+
2293. R04892: 3-Methoxy-4-hydroxyphenylglycolaldehyde + NADP+ + H2O <=> 3-Methoxy-4-hydroxymandelate + NADPH + H+
2294. RE1877: H2O + NAD+ + 3-Methoxy-4-hydroxyphenylglycolaldehyde <=> NADH + H+ + 3-Methoxy-4-hydroxymandelate
2295. RE3365: 3'-Phosphoadenylyl sulfate + 3-Methoxy-4-hydroxymandelate <=> H+ + 3-methoxy-4-hydroxymandelate sulfate
2296. R04890: 3-Methoxytyramine + H2O + Oxygen => 3-Methoxy-4-hydroxyphenylacetaldehyde + H2O2 + NH3
2297. RE3366: 3'-Phosphoadenylyl sulfate + 3-Methoxytyramine <=> H+ + 3-methoxytyramine sulfate
2298. R04894: L-Metanephrine + H2O + Oxygen => 3-Methoxy-4-hydroxyphenylglycolaldehyde + H2O2 + Methylamine
2299. R04893: L-Normetanephrine + H2O + Oxygen => 3-Methoxy-4-hydroxyphenylglycolaldehyde + NH3 + H2O2
2300. RE3197: Acceptor + 2-Carboxy-2,3-dihydro-5,6-dihydroxyindole <=> Reduced acceptor + L-Dopachrome
2301. RE3233: Oxygen + Hordenine => H2O + N,N-dimethyldopaminequinone
2302. RE1922: S-Adenosyl-L-methionine + (-)-Salsolinol => S-Adenosyl-L-homocysteine + H+ + (-)-Salsoline
2303. RE2384: S-Adenosyl-L-methionine + (-)-Salsolinol => S-Adenosyl-L-homocysteine + H+ + (R)-1,2-dimethyl-5,6-dihydroxy-tetrahydroisoquinoline
2304. RE1923: S-Adenosyl-L-methionine + (-)-Salsolinol => S-Adenosyl-L-homocysteine + H+ + N-methylsalsolinol
2305. RE3204: 5-S-cysteinyldopa <=> H2O + H+ + 1,4-benzothiazinyl-alanine
2306. RE2620: Glutathione + 3,3',5' - triiodothyronine <=> H+ + Iodide + Oxidized glutathione + 3,3'-diiodo-L-thyronine
2307. RE0910: 3'-Phosphoadenylyl sulfate + 3,3',5' - triiodothyronine => Adenosine 3',5'-bisphosphate + H+ + 3,3',5'-triiodo-L-thyronine 4'-O-sulfate
2308. RE0914: Glutathione + 3,3',5' - triiodothyronine <=> H+ + Iodide + Oxidized glutathione + 3',5'-diiodo-L-thyronine
2309. RE0921: UDPglucuronate + 3,3',5' - triiodothyronine => H+ + UDP + 3,3',5'-triiodo-L-thyronine-beta-D-glucuronoside
2310. RN0018: 3,3',5' - triiodothyronine => 3,3',5'-triiodothyroacetate-beta-D-glucuronoside
2311. RE0912: 3'-Phosphoadenylyl sulfate + 3,3'-diiodo-L-thyronine => Adenosine 3',5'-bisphosphate + H+ + 3,3'-diiodo-L-thyronine 4'-O-sulfate
2312. RE0923: UDPglucuronate + 3,3'-diiodo-L-thyronine => H+ + UDP + 3,3'-diiodo-L-thyronine-beta-D-glucuronoside
2313. RE0908: H2O + 3,3'-diiodo-L-thyronine 4'-O-sulfate <=> H+ + Sulfate + 3,3'-diiodo-L-thyronine
2314. RE0917: Glutathione + 3',5'-diiodo-L-thyronine <=> H+ + Iodide + Oxidized glutathione + 3'-monoiodo-L-thyronine
2315. RE0919: UDPglucuronate + 3',5'-diiodo-L-thyronine => H+ + UDP + 3',5'-diiodo-L-thyronine-beta-D-glucuronoside
2316. RN0017: 3',5'-diiodo-L-thyronine => 3',5'-diiodothyroacetate
2317. RE0916: H2O + 3',5'-diiodo-L-thyronine 4'-O-sulfate <=> H+ + Sulfate + 3',5'-diiodo-L-thyronine
2318. RE0918: H2O + 3'-monoiodo-L-thyronine 4'-O-sulfate <=> H+ + Sulfate + 3'-monoiodo-L-thyronine
2319. RE0924: UDPglucuronate + 3,5,3',5'-tetraiodothyroacetate => H+ + UDP + 3,5,3',5'-tetraiodothyroacetate-beta-D-glucuronoside
2320. RE0925: UDPglucuronate + 3,3',5'-triiodothyroacetate => H+ + UDP + 3,3',5'-triiodothyroacetate-beta-D-glucuronoside
2321. RE0927: UDPglucuronate + 3,5,3'-triiodothyroacetate => H+ + UDP + 3,5,3'-triiodothyroacetate-beta-D-glucuronoside
2322. RE0928: UDPglucuronate + 3',5'-diiodothyroacetate => H+ + UDP + 3',5'-diiodothyroacetate-beta-D-glucuronoside
2323. RE1651: NADPH + dopaminochrome <=> NADP+ + aminochrome o-semiquinone
2324. RE2525: Glutathione + dopaminochrome <=> 5-S-glutathionyl-aminochrome reduced
2325. RE3096: H2O2 + dopamine o-quinone <=> H2O + H+ + dopaminochrome
2326. RE2296: Glutathione + dopamine o-quinone <=> 5-S-glutathionyl-dopamine
2327. RE2520: NADPH + adrenochrome <=> NADP+ + adrenochrome o-semiquinone
2328. RE2522: Glutathione + adrenochrome <=> 5-S-glutathionyl-adrenochrome hydroquinone
2329. RE2521: NADPH + noradrenochrome <=> NADP+ + noradrenochrome o-semiquinone
2330. RE2523: Glutathione + noradrenochrome <=> 5-S-glutathionyl-noradrenochrome hydroquinone
2331. RE1920: S-Adenosyl-L-methionine + salsolinol 1-carboxylate => S-Adenosyl-L-homocysteine + H+ + salsoline-1-carboxylate
2332. RE1921: salsolinol 1-carboxylate <=> CO2 + H+ + 1,2-dehydrosalsolinol
2333. RN0015: 1,4-benzothiazinyl-alanine => pheomelanin
2334. RE3263: N,N-dimethyldopaminequinone <=> N,N-dimethylindoliumolate
2335. R00135: Peptide + H2O <=> L-Proline + Peptide
2336. R00149: ATP + NH3 + CO2 + H2O => ADP + Orthophosphate + Carbamoyl phosphate
2337. R00178: S-Adenosyl-L-methionine => S-Adenosylmethioninamine + CO2
2338. R00894: ATP + L-Glutamate + L-Cysteine => ADP + Orthophosphate + gamma-L-Glutamyl-L-cysteine
2339. R00243: L-Glutamate + NAD+ + H2O => 2-Oxoglutarate + NH3 + NADH + H+
2340. R00248: L-Glutamate + NADP+ + H2O => 2-Oxoglutarate + NH3 + NADPH + H+
2341. R00253: ATP + L-Glutamate + NH3 => ADP + Orthophosphate + L-Glutamine
2342. R00261: L-Glutamate => 4-Aminobutanoate + CO2
2343. R00259: Acetyl-CoA + L-Glutamate => CoA + N-Acetyl-L-glutamate
2344. R00239: ATP + L-Glutamate => ADP + L-Glutamyl 5-phosphate
2345. R00254: L-Glutamate + NH3 + CO2 => N-Carbamyl-L-glutamate + H2O
2346. R03651: ATP + L-Glutamate + tRNA(Gln) => AMP + Pyrophosphate + L-Glutamyl-tRNA(Gln)
2347. R00270: 2-Oxoglutarate + NH3 => 4-Oxoglutaramate + H2O
2348. R00258: L-Alanine + 2-Oxoglutarate <=> Pyruvate + L-Glutamate
2349. RE1899: L-Lysine + Spermidine <=> 1,3-Diaminopropane + deoxyhypusine
2350. R00355: L-Aspartate + 2-Oxoglutarate <=> Oxaloacetate + L-Glutamate
2351. R00578: ATP + L-Aspartate + L-Glutamine + H2O => AMP + Pyrophosphate + L-Asparagine + L-Glutamate
2352. R00357: L-Aspartate + H2O + Oxygen => Oxaloacetate + NH3 + H2O2
2353. R00489: L-Aspartate => beta-Alanine + CO2
2354. R03647: ATP + L-Aspartate + tRNA(Asn) => AMP + Pyrophosphate + L-Aspartyl-tRNA(Asn)
2355. R01262: Glutathione + L-Amino acid <=> Cys-Gly + (5-L-Glutamyl)-L-amino acid
2356. R00094: NAD+ + Glutathione <=> Oxidized glutathione + NADH
2357. R00115: NADP+ + Glutathione <=> Oxidized glutathione + NADPH + H+
2358. R00274: H2O2 + Glutathione => Oxidized glutathione + H2O
2359. R03167: Lipid hydroperoxide + Glutathione <=> Lipid + Oxidized glutathione + H2O
2360. R00494: Glutathione + H2O => Cys-Gly + L-Glutamate
2361. R03646: ATP + L-Arginine + tRNA(Arg) => AMP + Pyrophosphate + L-Arginyl-tRNA(Arg)
2362. R00551: L-Arginine + H2O => L-Ornithine + Urea
2363. R00566: L-Arginine => Agmatine + CO2
2364. R00557: L-Arginine + Oxygen + NADPH => Nitric oxide + L-Citrulline + NADP+
2365. R00558: L-Arginine + Oxygen + NADPH => N-(omega)-Hydroxyarginine + NADP+ + H2O
2366. R03652: ATP + L-Glutamine + tRNA(Gln) => AMP + Pyrophosphate + Glutaminyl-tRNA
2367. R00256: L-Glutamine + H2O => L-Glutamate + NH3
2368. R00670: L-Ornithine => Putrescine + CO2
2369. R00667: L-Ornithine + 2-Oxoglutarate <=> L-Glutamate 5-semialdehyde + L-Glutamate
2370. R01151: Putrescine + Oxygen + H2O => 4-Aminobutanal + NH3 + H2O2
2371. R01154: Acetyl-CoA + Putrescine => CoA + N-Acetylputrescine
2372. R03661: ATP + L-Proline + tRNA(Pro) => AMP + Pyrophosphate + L-Prolyl-tRNA(Pro)
2373. R01252: L-Proline + 2-Oxoglutarate + Oxygen => trans-4-Hydroxy-L-proline + Succinate + CO2
2374. R01248: L-Proline + NAD+ <=> (S)-1-Pyrroline-5-carboxylate + NADH + H+
2375. R01251: L-Proline + NADP+ <=> (S)-1-Pyrroline-5-carboxylate + NADPH + H+
2376. R03648: ATP + L-Asparagine + tRNA(Asn) => AMP + Pyrophosphate + L-Asparaginyl-tRNA(Asn)
2377. RE2032: Acetyl-CoA + L-Asparagine <=> CoA + H+ + N-acetyl-L-asparagine
2378. R01398: Carbamoyl phosphate + L-Ornithine => Orthophosphate + L-Citrulline
2379. R01157: Agmatine + H2O => Putrescine + Urea
2380. R00713: Succinate semialdehyde + NAD+ + H2O <=> Succinate + NADH + H+
2381. RE1234: Acetyl-CoA + Spermidine <=> CoA + H+ + N1-Acetylspermidine
2382. RE1235: Acetyl-CoA + Spermidine <=> CoA + H+ + N8-Acetylspermidine
2383. RE0828: H2O + Oxygen + Spermidine => H2O2 + NH4+ + spermidine monoaldehyde 1
2384. RE0689: H2O + Oxygen + Spermidine => H2O2 + NH4+ + H+ + spermidine monoaldehyde 2
2385. RE1897: NAD+ + Spermidine <=> NADH + H+ + dehydrospermidine
2386. R01954: ATP + L-Citrulline + L-Aspartate => AMP + Pyrophosphate + N-(L-Arginino)succinate
2387. R01648: 4-Aminobutanoate + 2-Oxoglutarate <=> Succinate semialdehyde + L-Glutamate
2388. R01989: L-Arginine + 4-Aminobutanoate <=> L-Ornithine + 4-Guanidinobutanoate
2389. R01987: 4-Aminobutanoate + Acetate => 4-Acetamidobutanoate + H2O
2390. R00359: D-Aspartate + H2O + Oxygen => Oxaloacetate + NH3 + H2O2
2391. R00669: N-Acetylornithine + H2O => Acetate + L-Ornithine
2392. R02396: Acetyl-CoA + Carnitine => CoA + O-Acetylcarnitine
2393. R01986: 4-Aminobutanal + NADP+ + H2O <=> 4-Aminobutanoate + NADPH
2394. R02549: 4-Aminobutanal + NAD+ + H2O <=> 4-Aminobutanoate + NADH + H+
2395. RE0691: 4-Aminobutanal <=> H2O + H+ + 1-pyrroline
2396. RE1537: H2O + Oxygen + N1-Acetylspermidine => H2O2 + Putrescine + acetamidopropanal
2397. RE1236: Acetyl-CoA + N1-Acetylspermidine <=> CoA + H+ + N1,N8-diacetylspermidine
2398. R00497: ATP + gamma-L-Glutamyl-L-cysteine + Glycine => ADP + Orthophosphate + Glutathione
2399. R02743: gamma-L-Glutamyl-L-cysteine => 5-Oxoproline + L-Cysteine
2400. RE1238: Acetyl-CoA + Spermine <=> CoA + H+ + N1-Acetylspermine
2401. RE0688: H2O + Oxygen + Spermine => H2O2 + NH4+ + spermine monoaldehyde
2402. R01644: 4-Hydroxybutanoic acid + NAD+ <=> Succinate semialdehyde + NADH
2403. R00488: N-Acetyl-L-aspartate + H2O => Acetate + L-Aspartate
2404. R00526: N-Formyl-L-aspartate + H2O => Formate + L-Aspartate
2405. R01920: S-Adenosylmethioninamine + Putrescine => 5'-Methylthioadenosine + Spermidine
2406. R02869: S-Adenosylmethioninamine + Spermidine => 5'-Methylthioadenosine + Spermine
2407. R03291: trans-4-Hydroxy-L-proline + NAD+ <=> L-1-Pyrroline-3-hydroxy-5-carboxylate + NADH + H+
2408. R03293: trans-4-Hydroxy-L-proline + NADP+ <=> L-1-Pyrroline-3-hydroxy-5-carboxylate + NADPH + H+
2409. R03294: trans-4-Hydroxy-L-proline + FAD <=> L-1-Pyrroline-3-hydroxy-5-carboxylate + FADH2
2410. R00245: L-Glutamate 5-semialdehyde + NAD+ + H2O <=> L-Glutamate + NADH + H+
2411. R03313: L-Glutamate 5-semialdehyde + Orthophosphate + NADP+ <=> L-Glutamyl 5-phosphate + NADPH + H+
2412. R03314: L-Glutamate 5-semialdehyde <=> (S)-1-Pyrroline-5-carboxylate + H2O
2413. R03522: RX + Glutathione <=> HX + R-S-Glutathione
2414. R00899: Cys-Gly + H2O => L-Cysteine + Glycine
2415. R05577: tRNA(Asp) + L-Aspartate + ATP => L-Aspartyl-tRNA(Asp) + Pyrophosphate + AMP
2416. R05578: tRNA(Glu) + L-Glutamate + ATP => L-Glutamyl-tRNA(Glu) + Pyrophosphate + AMP
2417. R00251: ATP + 5-Oxoproline + H2O => ADP + Orthophosphate + L-Glutamate
2418. R03916: R-S-Glutathione + H2O <=> R-S-Alanylglycine + L-Glutamate
2419. RE2034: 2-Oxoglutarate + (S)-2-Aminobutanoate <=> 2-Oxobutanoate + L-Glutamate
2420. RE1539: H2O + Oxygen + N1-Acetylspermine => H2O2 + Spermidine + acetamidopropanal
2421. RE1240: Acetyl-CoA + N1-Acetylspermine <=> CoA + H+ + N1,N12-Diacetylspermine
2422. R03534: 2-Hydroxyglutarate + FAD <=> 2-Oxoglutarate + FADH2
2423. R04025: N-Acetylputrescine + H2O + Oxygen => N4-Acetylaminobutanal + NH3 + H2O2
2424. R03180: 4-Guanidinobutanamide + H2O => 4-Guanidinobutanoate + NH3
2425. R01086: N-(L-Arginino)succinate => Fumarate + L-Arginine
2426. RE1538: H2O + Oxygen + N1,N12-Diacetylspermine => H2O2 + N1-Acetylspermidine + acetamidopropanal
2427. R04217: N2-Succinyl-L-ornithine + 2-Oxoglutarate <=> N2-Succinyl-L-glutamate 5-semialdehyde + L-Glutamate
2428. R04221: cis-4-Hydroxy-D-proline + Oxygen => 1-Pyrroline-4-hydroxy-2-carboxylate + H2O2
2429. R03749: (5-L-Glutamyl)-L-amino acid <=> 5-Oxoproline + L-Amino acid
2430. R00707: (S)-1-Pyrroline-5-carboxylate + NAD+ + H2O <=> L-Glutamate + NADH + H+
2431. R00708: (S)-1-Pyrroline-5-carboxylate + NADP+ + H2O <=> L-Glutamate + NADPH + H+
2432. R04444: L-1-Pyrroline-3-hydroxy-5-carboxylate + NAD+ + H2O <=> L-erythro-4-Hydroxyglutamate + NADH + H+
2433. R04445: L-1-Pyrroline-3-hydroxy-5-carboxylate + NADP+ + H2O <=> L-erythro-4-Hydroxyglutamate + NADPH + H+
2434. R03421: N4-(Acetyl-beta-D-glucosaminyl)asparagine + H2O => N-Acetyl-beta-D-glucosaminylamine + L-Aspartate
2435. R04951: R-S-Alanine + Glycine <=> R-S-Alanylglycine
2436. R05049: N2-Succinyl-L-glutamate 5-semialdehyde + NAD+ + H2O <=> N2-Succinyl-L-glutamate + NADH + H+
2437. R00111: NADPH + N-(omega)-Hydroxyarginine + Oxygen + H+ => NADP+ + Nitric oxide + L-Citrulline
2438. R05050: N4-Acetylaminobutanal + NAD+ + H2O <=> 4-Acetamidobutanoate + NADH + H+
2439. R05051: L-erythro-4-Hydroxyglutamate + NAD+ <=> L-4-Hydroxyglutamate semialdehyde + NADH + H2O
2440. R05052: L-erythro-4-Hydroxyglutamate + 2-Oxoglutarate <=> D-4-Hydroxy-2-oxoglutarate + L-Glutamate
2441. RE2644: H2O + N-acetyl-L-asparagine <=> Acetate + L-Asparagine
2442. RE2040: gama-L-glutamyl-L-alpha-aminobutyrate <=> 5-Oxo-L-proline + (S)-2-Aminobutanoate
2443. RE2041: gama-glutamylglutathione <=> 5-Oxo-L-proline + Glutathione
2444. RE0827: H2O + Oxygen + spermine monoaldehyde => H2O2 + NH4+ + spermine dialdehyde
2445. RE2335: H2O + NAD+ + spermine monoaldehyde <=> NADH + H+ + spermic acid 1
2446. RE3368: H2O + NAD+ + spermine dialdehyde <=> NADH + H+ + spermic acid 2
2447. RE3367: H2O + Oxygen + spermidine monoaldehyde 1 => H2O2 + NH4+ + spermidine dialdehyde
2448. RE2333: H2O + NAD+ + spermidine monoaldehyde 1 <=> NADH + H+ + putreanine
2449. RE2334: H2O + NAD+ + spermidine monoaldehyde 2 <=> NADH + H+ + isoputreanine
2450. RE0690: H2O + Oxygen + H+ + spermidine monoaldehyde 2 => H2O2 + NH4+ + spermidine dialdehyde
2451. RE3369: H2O + NAD+ + spermidine dialdehyde <=> NADH + H+ + spermidic acid
2452. RE1898: dehydrospermidine <=> 1,3-Diaminopropane + 1-pyrroline
2453. RE2646: gama-L-glutamyl-dipeptide <=> 5-Oxo-L-proline + H+ + Dipeptide
2454. R00927: Propanoyl-CoA + Acetyl-CoA => CoA + 2-Methylacetoacetyl-CoA
2455. R01859: ATP + Propanoyl-CoA + HCO3- => ADP + Orthophosphate + (S)-2-Methyl-3-oxopropanoyl-CoA
2456. R03657: ATP + L-Leucine + tRNA(Leu) => AMP + Pyrophosphate + L-Leucyl-tRNA
2457. R01090: L-Leucine + 2-Oxoglutarate <=> 4-Methyl-2-oxopentanoate + L-Glutamate
2458. R01210: 3-Methyl-2-oxobutanoic acid + CoA + NAD+ => 2-Methylpropanoyl-CoA + CO2 + NADH
2459. R01701: 3-Methyl-2-oxobutanoic acid + Lipoamide => S-(2-Methylpropanoyl)-dihydrolipoamide + CO2
2460. R03665: ATP + L-Valine + tRNA(Val) => AMP + Pyrophosphate + L-Valyl-tRNA(Val)
2461. R01214: L-Valine + 2-Oxoglutarate <=> 3-Methyl-2-oxobutanoic acid + L-Glutamate
2462. R01651: 4-Methyl-2-oxopentanoate + CoA + NAD+ => 3-Methylbutanoyl-CoA + CO2 + NADH
2463. R01702: 4-Methyl-2-oxopentanoate + Lipoamide => S-(3-Methylbutanoyl)-dihydrolipoamide + CO2
2464. RE1266: 4-Methyl-2-oxopentanoate + Oxygen => CO2 + beta-hydroxy-beta-methylbutyrate
2465. R00922: 2-Methyl-3-oxopropanoate + CoA + NAD+ => Propanoyl-CoA + CO2 + NADH
2466. R01360: (S)-3-Hydroxy-3-methylglutaryl-CoA => Acetyl-CoA + Acetoacetate
2467. R02085: (S)-3-Hydroxy-3-methylglutaryl-CoA <=> 3-Methylglutaconyl-CoA + H2O
2468. R03656: ATP + L-Isoleucine + tRNA(Ile) => AMP + Pyrophosphate + L-Isoleucyl-tRNA(Ile)
2469. R02198: L-Isoleucine + 2-Oxoglutarate <=> 3-Methyl-2-oxopentanoate + L-Glutamate
2470. R02197: L-Isoleucine + Oxygen + H2O => 3-Methyl-2-oxopentanoate + NH3 + H2O2
2471. R02199: L-Isoleucine + 2-Oxoglutarate <=> (S)-3-Methyl-2-oxopentanoic acid + L-Glutamate
2472. RE3326: 2-Methylpropanoyl-CoA + Dihydrolipoamide <=> CoA + S-(2-Methylpropanoyl)-dihydrolipoamide
2473. R02660: 2-Methylpropanoyl-CoA + Oxygen => 2-Methylprop-2-enoyl-CoA + H2O
2474. R02661: 2-Methylpropanoyl-CoA + FAD <=> 2-Methylprop-2-enoyl-CoA + FADH2
2475. R03170: 2-Methylbutanoyl-CoA + Oxygen => 2-Methylbut-2-enoyl-CoA + H2O
2476. R03172: 2-Methylbutanoyl-CoA + FAD <=> 2-Methylbut-2-enoyl-CoA + FADH2
2477. R02047: 3-Hydroxy-2-methylpropanoate + NAD+ <=> 2-Methyl-3-oxopropanoate + NADH
2478. R03871: Methylmalonate + O2.- => (S)-Methylmalonate semialdehyde + Oxygen + H2O
2479. R04095: 3-Methylbutanoyl-CoA + FAD => 3-Methylcrotonyl-CoA + FADH2
2480. R04138: ATP + 3-Methylcrotonyl-CoA + HCO3- => ADP + Orthophosphate + 3-Methylglutaconyl-CoA
2481. R04188: L-3-Amino-isobutanoate + 2-Oxoglutarate <=> (S)-Methylmalonate semialdehyde + L-Glutamate
2482. RE2453: ATP + 2-Methylbut-2-enoyl-CoA + HCO3- <=> ADP + Orthophosphate + H+ + 2-methylglutaconyl-CoA
2483. R04224: 2-Methylprop-2-enoyl-CoA + H2O <=> (S)-3-Hydroxyisobutyryl-CoA
2484. R03171: 3-Methyl-2-oxopentanoate + CoA + NAD+ => 2-Methylbutanoyl-CoA + CO2 + NADH
2485. R04225: 3-Methyl-2-oxopentanoate + Lipoamide => S-(2-Methylbutanoyl)-dihydrolipoamide + CO2
2486. R04203: (2S,3S)-3-Hydroxy-2-methylbutanoyl-CoA + NAD+ <=> 2-Methylacetoacetyl-CoA + NADH
2487. R04204: (2S,3S)-3-Hydroxy-2-methylbutanoyl-CoA <=> 2-Methylbut-2-enoyl-CoA + H2O
2488. RE1554: (2S,3S)-3-Hydroxy-2-methylbutanoyl-CoA <=> 2-Methylbut-2-enoyl-CoA + H2O
2489. R04137: 3-Hydroxyisovaleryl-CoA <=> 3-Methylcrotonyl-CoA + H2O
2490. R05064: (S)-3-Hydroxyisobutyryl-CoA + H2O <=> CoA + (S)-3-Hydroxyisobutyrate
2491. R05066: (S)-3-Hydroxyisobutyrate + NAD+ <=> (S)-Methylmalonate semialdehyde + NADH + H+
2492. R00935: (S)-Methylmalonate semialdehyde + CoA + NAD+ => Propanoyl-CoA + CO2 + NADH + H+
2493. R03869: (S)-Methylmalonate semialdehyde + NAD+ + H2O <=> Methylmalonate + NADH
2494. RE2292: NAD+ + alpha-hydroxyisocaproic acid <=> 4-Methyl-2-oxopentanoate + NADH + H+
2495. RE2454: H2O + 2-methylglutaconyl-CoA <=> CoA + H+ + 2-methylglutaconic acid
2496. RE2670: Acyl-CoA + Retinol <=> CoA + Retinyl ester
2497. RE2671: Phosphatidylethanolamine + Retinal <=> H2O + H+ + APE
2498. RE2672: H+ + Retinal + APE <=> H2O + A2PE-H2
2499. R02125: Retinal + Oxygen + H2O => Retinoate + H2O2
2500. RE2653: Retinal <=> 11-cis-Retinal
2501. RE2651: Retinal <=> 9-cis-retinal
2502. RE2655: Retinal <=> 13-cis-retinal
2503. RE1906: NADPH + Oxygen + H+ + Retinal => H2O + NADP+ + 4-OH-retinal
2504. R02124: Retinol + NAD+ <=> Retinal + NADH